AIP (Homo sapiens): relations recorded in PhosphoSitePlus

AIP has its phosphorylation controlled by CSNK2A1 [PMID 12361709, 23186163, 23312004, 23749302, 24719451, 25814448 and 1 more].